Organism: Homo sapiens
Location: Cell membrane; Single-pass type I membrane protein
General function: Involved in calcium ion binding
Specific function: Potential calcium-dependent cell-adhesion protein. May be involved in the establishment and maintenance of specific neuronal connections in the brain
Domains: Cadherin (PF00028), Cadherin_2 (PF08266)

Associated metabolites:
Calcium

Gene Ontology:
Component: cell part; membrane; plasma membrane
Function: ion binding; cation binding; metal ion binding; binding; calcium ion binding
Process: cellular process; cell adhesion; cell-cell adhesion; homophilic cell adhesion

References:
PMID 15489334, PMID 10380929

Protein: Protocadherin alpha-C2 (gene PCDHAC2, UniProt Q9Y5I4, HMDBP07909, locus 5q31); also called PCDH-alpha-C2